Organism: Homo sapiens

## Subunits
Gamma-aminobutyric acid type B receptor subunit 2 (GABBR2, UniProt O75899). Receptor for GABA. The activity of this receptor is mediated by G-proteins that inhibit adenylyl cyclase activity, stimulates phospholipase A2, activates potassium channels, inactivates voltage-dependent calcium-channels and modulates inositol phospholipids hydrolysis. Plays a critical role in the fine-tuning of inhibitory synaptic transmission. Pre-synaptic GABA-B-R inhibit neurotransmitter release by down-regulating high- voltage activated calcium channels, whereas postsynaptic GABA-B-R decrease neuronal excitability by activating a prominent inwardly rectifying potassium (Kir) conductance that underlies the late inhibitory postsynaptic potentials. Not only implicated in synaptic inhibition but also in hippocampal long-term potentiation, slow wave sleep, muscle relaxation and antinociception
5-hydroxytryptamine receptor 1A (HTR1A, UniProt P08908). This is one of the several different receptors for 5- hydroxytryptamine (serotonin), a biogenic hormone that functions as a neurotransmitter, a hormone, and a mitogen. The activity of this receptor is mediated by G proteins that inhibit adenylate cyclase activity

Enzyme or complex: GABBR2-HTR1A complex